SEPTIN14 (Homo sapiens): relations recorded in Comparative Toxicogenomics Database

SEPTIN14 is affected by Resveratrol [PMID 23557933]; benzo[a]pyrene [PMID 27901495]; butanal [PMID 26079696]; clozapine [PMID 34122009]; paracetamol [PMID 22230336]; silicon dioxide [PMID 23806026].